Deciphering the Genome Repertoire of Pseudomonas sp. M1 toward Beta-Myrcene Biotransformation
Deciphering the Genome Repertoire of Pseudomonas sp. M1 toward β-Myrcene Biotransformation. Pedro Soares-Castro, et al. Genome Biol Evol. 2015 Jan;7(1):1-17. PMC4316614, F6

Schematic prediction of β-myrcene metabolic pathway and redistribution of central metabolic fluxes in M1 cells challenged with β-myrcene. Upregulated genes are shown by upward black (>2-fold) or gray (<2-fold) arrows and downregulated genes are shown by downward black (>2-fold) or gray (<2-fold) arrows. Genes with similar expression levels in Pseudomonas sp. M1 cells grown in lactate medium and β-myrcene medium are indicated by white squares.
